EC 2.3.2.17: N-acetylmuramoyl-L-alanyl-D-glutamyl-L-lysyl-(N(6)-glycyl)-D-alanyl-D-alanine-diphosphoundecaprenyl-N-acetylglucosamine:glycine glycyltransferase

Reaction catalysed:
- beta-D-GlcNAc-(1->4)-Mur2Ac(oyl-L-Ala-D-isoglutaminyl-L-Lys-(N(6)-Gly)-D-Ala-D-Ala)-di-trans,octa-cis-undecaprenyl diphosphate + 2 glycyl-tRNA(Gly) = MurNAc-L-Ala-D-isoglutaminyl-L-Lys-(N(6)-tri-Gly)-D-Ala-D-Ala-diphospho-di-trans,octa-cis-undecaprenyl-GlcNAc + 2 tRNA(Gly) + 2 H(+)
Comments:
- This enzyme catalyzes the successive transfer of two glycine moieties from charged tRNAs to MurNAc-L-Ala-D-isoglutaminyl-L-Lys-(N(6)-Gly)-D-Ala-D-Ala-diphospho-ditrans,octacis-undecaprenyl-GlcNAc, attaching them to a glycine residue previously attached by EC 2.3.2.16 (FemX) to the N(6) of the L-lysine at position 3 of the pentapeptide.
- This is the second step in the synthesis of the pentaglycine interpeptide bridge that is used by Staphylococcus aureus for the cross-linking of different glycan strands to each other.
- The next step is catalyzed by EC 2.3.2.18 (FemB).
- This enzyme is essential for methicillin resistance.
Class: Transferases (EC 2.-.-.-) > Acyltransferases (EC 2.3.-.-) > Aminoacyltransferases (EC 2.3.2.-)
Rhea reactions: beta-D-GlcNAc-(1->4)-Mur2Ac(oyl-L-Ala-D-isoglutaminyl-L-Lys-(N(6)-Gly)-D-Ala-D-Ala)-di-trans,octa-cis-undecaprenyl diphosphate + 2 glycyl-tRNA(Gly) = MurNAc-L-Ala-D-isoglutaminyl-L-Lys-(N(6)-tri-Gly)-D-Ala-D-Ala-diphospho-di-trans,octa-cis-undecaprenyl-GlcNAc + 2 tRNA(Gly) + 2 H(+) (RHEA:30439)

Swiss-Prot proteins (12 in 12 organisms):
- Staphylococcus aureus: femA (P0A0A5)
- Staphylococcus aureus (strain COL): femA (Q5HG45)
- Staphylococcus aureus (strain MRSA252): femA (Q6GH31)
- Staphylococcus aureus (strain MSSA476): femA (Q6G9I5)
- Staphylococcus aureus (strain MW2): femA (P0A0A4)
- Staphylococcus aureus (strain Mu50 / ATCC 700699): femA (Q99UA7)
- Staphylococcus aureus (strain N315): femA (Q7A5R3)
- Staphylococcus aureus (strain NCTC 8325 / PS 47): femA (Q2FYR2)
- Staphylococcus aureus (strain bovine RF122 / ET3-1): femA (Q2YXZ5)
- Staphylococcus epidermidis: femA (P95734)
- Staphylococcus epidermidis (strain ATCC 12228 / FDA PCI 1200): femA (Q8CPA9)
- Staphylococcus epidermidis (strain ATCC 35984 / DSM 28319 / BCRC 17069 / CCUG 31568 / BM 3577 / RP62A): femA (Q5HPG6)
